# MalR3 regulon

Organism: Leuconostoc mesenteroides subsp. mesenteroides ATCC 8293
Source: RegPrecise 3
Regulator type: Transcription factor
Regulation mode: repressor
Size: 4 genes in 3 operons
Method: comparative genomics reconstruction; positions are relative to the first gene's start codon

Regulated operons:
- malR3. Site: TTGAGTAAACGTTTACGCAA at -78 (score 6.2). Genes: malR3 (LEUM_0896): Predicted maltodextrin utilization transcriptional regulator MalR3, LacI family.
- malR3. Site: TACAGTAAACGTTTACTTAG at -135 (score 5.1). Genes: malR3 (LEUM_0829): Predicted maltodextrin utilization transcriptional regulator MalR3, LacI family.
- nplT-malT2. Site: CTAAGTAAACGTTTACTGTA at -94 (score 5.1). Genes: nplT (LEUM_0828): Neopullulanase (EC 3.2.1.135); malT2 (LEUM_0827): Predicted maltose/maltodextrin permease.

Biological process: Maltose utilization; Maltodextrin utilization
Effector: Maltose
Regulator family: LacI
Regulator locus tag: LEUM_0829, LEUM_0896
Regulog: MalR3 - Lactobacillaceae
